Glycolysis / Gluconeogenesis (pae00010)

Organism: Pseudomonas aeruginosa PAO1
Source: PAMDB

Proteins:
Acetyl-coenzyme A synthetase (acs, PA0887); Aldehyde dehydrogenase B (aldB, PA1984); Dihydrolipoyllysine-residue acetyltransferase component of pyruvate dehydrogenase complex (aceF, PA5016); Enolase (eno, PA3635); Fructose-1,6-bisphosphatase class 1 (fbp, PA5110); Galactitol-specific phosphotransferase enzyme IIA component (gatA, PA4483); Galactitol-specific phosphotransferase enzyme IIB component (gatB, PA4484); Glucokinase (glk, PA3193); Glucose-6-phosphate isomerase (pgi, PA4732); Glyceraldehyde-3-phosphate dehydrogenase A (gapA, PA3195); PTS system N-acetylglucosamine-specific EIICBA component (nagE, PA3761); PTS system fructose-specific EIIBC component (fruA, PA3560); Phosphoenolpyruvate carboxykinase [ATP] (pckA, PA5192); Phosphoglucomutase (pgm, PA5131); Phosphoglycerate kinase (pgk, PA0552); Pyruvate dehydrogenase E1 component (aceE, PA5015); Pyruvate kinase I (pykF, PA1498); Pyruvate kinase II (pykA, PA4329); S-(hydroxymethyl)glutathione dehydrogenase (frmA, PA3629); Triosephosphate isomerase (tpiA, PA4748)

Metabolites:
2-Phospho-D-glyceric acid; 3-Phospho-D-glycerate; 3-phospho-D-glyceroyl phosphate; ADP; Acetaldehyde; Acetic acid; Acetyl-CoA; Adenosine monophosphate; Adenosine triphosphate; Aldehyde; Alpha-D-glucose 6-phosphate; Carbon dioxide; Coenzyme A; D-Glucose; D-Glyceraldehyde 3-phosphate; Dihydroxyacetone phosphate; Enzyme N6-(dihydrolipoyl)lysine; Ethanol; Fructose 1,6-bisphosphate; Fructose 6-phosphate; Glucose 1-phosphate; Glucose 6-phosphate; Glyceric acid 1,3-biphosphate; Hydrogen ion; L-Lactic acid; NAD; NADH; NADP; NADPH; Oxalacetic acid; Phosphate; Phosphoenolpyruvic acid; Pyrophosphate; Pyruvic acid; S-(Hydroxymethyl)glutathione; S-Formylglutathione; Thiamine pyrophosphate; Water; alpha-D-Glucose; b-D-Glucose; beta-D-Fructose 1,6-bisphosphate; beta-D-Fructose 6-phosphate; beta-D-Glucose 6-phosphate

Reactions of these enzymes among the pathway's metabolites:
1. Fructose 6-phosphate + Phosphate => Fructose 1,6-bisphosphate + Water; enzyme: Fructose-1,6-bisphosphatase class 1 (fbp)
2. D-Glyceraldehyde 3-phosphate + NAD + Phosphate => Glyceric acid 1,3-biphosphate + NADH + Hydrogen ion; enzyme: Glyceraldehyde-3-phosphate dehydrogenase A (gapA)